Ku antigen-NARG1 complex

Organism: Homo sapiens

Subunits:
N-alpha-acetyltransferase 15, NatA auxiliary subunit (NAA15, UniProt Q9BXJ9). Auxillary subunit of the N-terminal acetyltransferase A (NatA) complex which displays alpha (N-terminal) acetyltransferase activity. The NAT activity may be important for vascular, hematopoietic and neuronal growth and development. Required to control retinal neovascularization in adult ocular endothelial cells. In complex with XRCC6 and XRCC5 (Ku80), up-regulates transcription from the osteocalcin promoter.
X-ray repair cross-complementing protein 5 (XRCC5, UniProt P13010), EC 3.6.4.-. Single-stranded DNA-dependent ATP-dependent helicase. Has a role in chromosome translocation. The DNA helicase II complex binds preferentially to fork-like ends of double-stranded DNA in a cell cycle-dependent manner. It works in the 3'-5' direction. Binding to DNA may be mediated by XRCC6. Involved in DNA non-homologous end joining (NHEJ) required for double-strand break repair and V(D)J recombination. The XRCC5/6 dimer acts as regulatory subunit of the DNA-dependent protein kinase complex DNA-PK by increasing the affinity of the catalytic subunit PRKDC to DNA by 100-fold. The XRCC5/6 dimer is probably involved in stabilizing broken DNA ends and bringing them together. The assembly of the DNA-PK complex to DNA ends is required for the NHEJ ligation step. In association with NAA15, the XRCC5/6 dimer binds to the osteocalcin promoter and activates osteocalcin expression. The XRCC5/6 dimer probably also acts as a 5'-deoxyribose-5-phosphate lyase (5'-dRP lyase), by catalyzing the beta-elimination of the 5' deoxyribose-5-phosphate at an abasic site near double-strand breaks. XRCC5 probably acts as the catalytic subunit of 5'-dRP activity, and allows to 'clean' the termini of abasic sites, a class of nucleotide damage commonly associated with strand breaks, before such broken ends can be joined. The XRCC5/6 dimer together with APEX1 acts as a negative regulator of transcription.
X-ray repair cross-complementing protein 6 (XRCC6, UniProt P12956), EC 3.6.4.-; 4.2.99.-. Single-stranded DNA-dependent ATP-dependent helicase. Has a role in chromosome translocation. The DNA helicase II complex binds preferentially to fork-like ends of double-stranded DNA in a cell cycle-dependent manner. It works in the 3'-5' direction. Binding to DNA may be mediated by XRCC6. Involved in DNA non-homologous end joining (NHEJ) required for double-strand break repair and V(D)J recombination. The XRCC5/6 dimer acts as regulatory subunit of the DNA-dependent protein kinase complex DNA-PK by increasing the affinity of the catalytic subunit PRKDC to DNA by 100-fold. The XRCC5/6 dimer is probably involved in stabilizing broken DNA ends and bringing them together. The assembly of the DNA-PK complex to DNA ends is required for the NHEJ ligation step. Required for osteocalcin gene expression. Probably also acts as a 5'-deoxyribose-5-phosphate lyase (5'-dRP lyase), by catalyzing the beta-elimination of the 5' deoxyribose-5-phosphate at an abasic site near double-strand breaks. 5'-dRP lyase activity allows to 'clean' the termini of abasic sites, a class of nucleotide damage commonly associated with strand breaks, before such broken ends can be joined. The XRCC5/6 dimer together with APEX1 acts as a negative regulator of transcription.